Fortasyn Connect
Homo sapiens, Comparative Toxicogenomics Database, MeSH C000609944

Effects on cell and tissue processes:
- Fortasyn Connect results in increased synapse organization, in Brain (PMID 24475144)
